L-tryptophan degradation via kynurenine pathway in Meyerozyma guilliermondii (strain ATCC 6260 / CBS 566 / DSM 6381 / JCM 1539 / NBRC 10279 / NRRL Y-324) (Yeast) (Candida guilliermondii)

Class: Amino-acid degradation

Sub-pathway: L-kynurenine from L-tryptophan
Step 2 of 2: Kynurenine formamidase, gene BNA7, UniProt A5DNX8, EC 3.5.1.9
  N-formyl-L-kynurenine + H2O = L-kynurenine + formate + H(+) [RHEA:13009]
  Function: Catalyzes the hydrolysis of N-formyl-L-kynurenine to L-kynurenine, the second step in the kynurenine pathway of tryptophan degradation. Kynurenine may be further oxidized to nicotinic acid, NAD(H) and NADP(H). Required for elimination of toxic metabolites.
  Evidence for the pathway: by sequence model
